Ganglioside GT1b alpha(NeuGc)(t18:0)

SwissLipids class SLM:000758607.
Synonyms: beta-D-galactosyl-(1->3)-[N-acetyl-alpha-neuraminosyl-(2->6)]-N-acetyl-beta-galactosaminyl-(1->4)-[alpha-N-glycoloylneuraminosyl-(2->8)-N-acetyl-alpha-neuraminosyl-(2->3)]-beta-D-galactosyl-(1->4)-beta-D-glucosyl-(1<->1')-ceramide(t18:0)(3-)
Parent class: beta-D-galactosyl-(1->3)-[N-acetyl-alpha-neuraminosyl-(2->6)]-N-acetyl-beta-galactosaminyl-(1->4)-[alpha-N-glycoloylneuraminosyl-(2->8)-N-acetyl-alpha-neuraminosyl-(2->3)]-beta-D-galactosyl-(1->4)-beta-D-glucosyl-(11')-ceramide(3-)
Formula: C78H129N5O49R
SMILES: [C@@]1(O[C@H]2[C@H]([C@H](O[C@H]([C@@H]2O)O[C@@H]3[C@H](O[C@@H](OC[C@@H]([C@@H]([C@@H](CCCCCCCCCCCCCC)O)O)NC(=O)*)[C@@H]([C@H]3O)O)CO)CO)O[C@H]4[C@@H]([C@H]([C@@H](O)[C@H](O4)CO[C@]5(O[C@]([C@@H]([C@H](C5)O)NC(C)=O)([C@@H]([C@@H](CO)O)O)[H])C([O-])=O)O[C@@H]6O[C@@H]([C@@H]([C@@H]([C@H]6O)O)O)CO)NC(C)=O)(O[C@]([C@H](NC(=O)C)[C@H](C1)O)([C@@H]([C@H](O[C@]7(O[C@]([C@@H]([C@H](C7)O)NC(CO)=O)([C@@H]([C@@H](CO)O)O)[H])C([O-])=O)CO)O)[H])C([O-])=O
ChEBI: CHEBI:142066
Lipid structures in the class: 85